IK (IK cytokine, down-regulator of HLA II)
Signalling relations curated in SPIKE. Organism: Homo sapiens.

Upstream: ATM regulates (effect not stated) IK by phosphorylation [Matsuoka 2007, PMID 17525332]
Interacts with: KAT5 (IP) [PMID 16169070]; NUP62 (IP) [PMID 16169070]; CHD3 (IP) [PMID 16169070]; SUPT5H (Y2H) [PMID 17145710]; PFN2 (IP) [PMID 16169070]